Organism: Cricetulus griseus (Chinese hamster) (Cricetulus barabensis griseus)

Sub-pathway: CTP from UDP
Step 2 of 2: CTP synthase 1, gene CTPS1, UniProt P50547, EC 6.3.4.2, 3.5.1.-
  UTP + L-glutamine + ATP + H2O => CTP + L-glutamate + ADP + phosphate + 2 H(+) [RHEA:26426]
  L-glutamine + H2O => L-glutamate + NH4(+) [RHEA:15889]
  UTP + NH4(+) + ATP => CTP + ADP + phosphate + 2 H(+) [RHEA:16597]
  L-asparaginyl-[protein] + H2O => L-aspartyl-[protein] + NH4(+) [RHEA:57416]
  Regulation: GTP is an allosteric activator. In contrast to CTPS2, only weakly inhibited by CTP; CTP synthase activity at higher CTP concentrations is consistent with its critical role in expanding nucleotide pools in proliferating cells. Specifically inhibited by small compound R80.
  Location: Cytoplasm, cytosol. Nucleus. Chromosome
  Evidence for the pathway: by similarity

Pathway: CTP biosynthesis via de novo pathway (pyrimidine metabolism) in Cricetulus griseus (Chinese hamster) (Cricetulus barabensis griseus).
